Text mining of the figure suggests these Homo sapiens genes: ABI2, DUSP6, DUSP8

Caption: EBV-induced oncogenesis through the MAPK signaling pathway. LMP1 can activate ERK, JNK, and p38 and reduce the expression of DUSP6 and DUSP8 to promote cell proliferation and enhance c-JUN to promote the occurrence of EMT. β1 integrin can promote the expression of LMP1 and activate FAK, which will promote cell proliferation. EBV-miRNA-BART13-3P and EBV-miRNA-BART22 inhibit the upstream and downstream MAPK pathways, promote EMT, and resist apoptosis, respectively
Paper: Signaling pathways of EBV-induced oncogenesis. Yin Luo, et al. Cancer Cell Int. 2021;21:93. PMC7868022, F4
Pathway figure: EBV-induced oncogenesis through the MAPK signaling pathway
